Relations of Homo sapiens TSSK4 in PhosphoSitePlus, through Pathway Commons

TSSK4 controls phosphorylation of CREB1 [PMID 7798217, 7876182, 8552098, 8887554, 9528766, 9687510 and 114 more].